Curated model of A. baumannii ATCC 19606 (BioModels MODEL2406250005): genome-scale metabolic model of Acinetobacter baumannii ATCC 19606 = CIP 70.34 = JCM 6841
This is the curated model of A. baumanniiATCC 19606 published by Leonidou et al., 2023.

The model has 1628 reactions, 1518 metabolites and 1043 genes. Metabolites by compartment: cytosol_0 1151, extracellular_0 218, periplasm_0 149.

Subsystems (reactions, genes):
- Reactions with no subsystem: 1203, 804
- Transport reactions: 267, 248
- Exchange and demand reactions: 158, 0

Biomass reaction Biomass: 0.038 EXOPOLYS + 0.02 Lipid + 0.027 PEPTIDO + 0.04 PHOSPHOLIPID + 0.6 Protein + 0.03 CAV + 46 ATP + 0.03 DNA + 0.19 RNA + 0.005 LPS => 46 ADP + 46 Phosphate + Biomass